MNXR191722: molybdenum cofactor sulfurtransferase

Reaction: MoO3-molybdopterin cofactor + a reduced two electron carrier + L-cysteine = Mo(O)2(S)-molybdopterin cofactor + L-alanine + Acceptor + H2O
Not balanced or not checked.
Compounds:
- MoO3-molybdopterin cofactor (MNXM1105095; metacycM:CPD-15870), C10H10MoN5O9PS2, charge -3, SMILES NC1=NC2=C(N[C@H]3C4=C(S[Mo](=O)(=O)([O-])S4)[C@@H](COP(=O)([O-])[O-])O[C@H]3N2)C(=O)N1
- a reduced two electron carrier (MNXM36; metacycM:Donor-H2), H4*, charge 0, SMILES [H][*]([H])([H])[H]
- L-cysteine (MNXM738068; chebi:35235), C3H7NO2S, charge 0, SMILES [NH3+][C@@H](CS)C(=O)[O-]
- Mo(O)2(S)-molybdopterin cofactor (MNXM1105105; metacycM:CPD-15871), C10H10MoN5O8PS3, charge -3, SMILES NC1=NC2=C(N[C@H]3C4=C(S[Mo](=O)([O-])(=S)S4)[C@@H](COP(=O)([O-])[O-])O[C@H]3N2)C(=O)N1
- L-alanine (MNXM1105732; chebi:57972), C3H7NO2, charge 0, SMILES C[C@H]([NH3+])C(=O)[O-]
- Acceptor (MNXM8975; keggC:C00028)
- H2O (WATER; mnx:WATER), H2O, charge 0, SMILES [H]O[H]
EC numbers: 2.8.1.9 (molybdenum cofactor sulfurtransferase)

The same reaction in each source database:
- MetaCyc RXN-8351: MoO3-molybdopterin cofactor + L-cysteine + a reduced two electron carrier => Mo(O)2(S)-molybdopterin cofactor + L-alanine + H2O + an oxidized electron carrier
